MNXR180512: Lumped Geranylgeranyl Pyrophosphate Synthesis

Reaction: diphosphate (MNXM11) + (2E,6E,10E)-geranylgeranyl diphosphate (MNXM728266) = trans trans farnesyl dipho (MNXM683712) + isopentenyl diphosphate (MNXM83)
Not balanced or not checked.
Compounds:
- diphosphate (MNXM11; chebi:33019), HO7P2, charge -3, SMILES [H]OP(=O)([O-])OP(=O)([O-])[O-]
- (2E,6E,10E)-geranylgeranyl diphosphate (MNXM728266; chebi:58756), C20H33O7P2, charge -3, SMILES CC(C)=CCC/C(C)=C/CC/C(C)=C/CC/C(C)=C/COP(=O)([O-])OP(=O)([O-])[O-]
- trans trans farnesyl dipho (MNXM683712; seedM:cpd30011)
- isopentenyl diphosphate (MNXM83; chebi:128769), C5H9O7P2, charge -3, SMILES C=C(C)CCOP(=O)([O-])OP(=O)([O-])[O-]
EC numbers: 2.5.1.29 (geranylgeranyl diphosphate synthase)

The same reaction in each source database:
- ModelSEED rxn34024 (Lumped Geranylgeranyl Pyrophosphate Synthesis; JM_Cre_423): Isopentenyldiphosphate + trans trans farnesyl dipho = PPi + Geranylgeranyl diphosphate
